PJA1 (Homo sapiens): relations recorded in Comparative Toxicogenomics Database
Gene-to-gene relations here were derived automatically, often by joining two papers through a shared chemical. They need not mean that one gene acts on the other.

PJA1 is affected by 2-methylcholine [PMID 21179406]; 5-aza-2'-deoxycytidine [PMID 19194470]; 5-azacytidine [PMID 19194470]; CGP 52608 [PMID 28238834]; FR900359 [PMID 37730182]; Lactic Acid [PMID 30851411]; Selenium [PMID 19244175]; Vitamin E [PMID 19244175]; aflatoxin B1 [PMID 27153756]; all-trans-retinoic acid [PMID 33167477]; aristolochic acid A [PMID 33212167]; benzo[a]pyrene [PMID 27901495]; bisphenol A [PMID 31601247]; cisplatin [PMID 27594783]; copper(II) sulfate [PMID 19549813]; coumarin [PMID 35688186]; cyclosporin A [PMID 20106945]; dicrotophos [PMID 28302478]; doxorubicin [PMID 29803840]; methyl methanesulfonate [PMID 23649840]; sunitinib [PMID 31533062]; valproic acid [PMID 29154799].
PJA1 is in a complex with RORA.